S-methyl-5-thio-alpha-D-ribose 1-phosphate degradation II (MetaCyc pathway; reactions matched in BKMS-react)

1. S-methyl-5-thio-alpha-D-ribose 1-phosphate = S-methyl-5-thio-D-ribulose 1-phosphate
   enzyme: S-methyl-5-thioribose-1-phosphate isomerase (EC 5.3.1.23) [Homo sapiens MRI1; Mus musculus Mri1; Saccharomyces cerevisiae S288C MRI1; Arabidopsis thaliana At2g05830; Bacillus subtilis subsp. subtilis str. 168 mtnA]
   note: natural substrates
   ids: KEGG R04420; MetaCyc 5.3.1.23-RXN; BRENDA BR230,BS1040
2. O-acetyl-L-homoserine + methanethiol = L-methionine + acetate
   enzyme: cystathionine gamma-synthase (EC 2.5.1.48) [Saccharomyces cerevisiae S288C STR2, YML082W; Escherichia coli K-12 metB]; O-acetylhomoserine aminocarboxypropyltransferase (EC 2.5.1.49) [Saccharomyces cerevisiae S288C MET17, HSU1]
   note: natural substrates
   ids: KEGG R00651; MetaCyc O-ACETYLHOMOSERINE-THIOL-LYASE-RXN; BRENDA BR47497
3. S-methyl-1-thio-D-xylulose 5-phosphate + glutathione = 1-deoxy-D-xylulose 5-phosphate + S-(methylsulfanyl)glutathione
   enzyme: S-methyl-1-thioxylulose 5-phosphate methylthiotransferase (EC 2.8.4.6)
   note: natural substrates
   ids: MetaCyc RXN-21333; BRENDA BR53373
4. S-(methylsulfanyl)glutathione + glutathione = methanethiol + glutathione disulfide
   enzyme: no enzyme assigned
   note: natural substrates
   ids: MetaCyc RXN-21334
5. S-methyl-5-thio-D-ribulose 1-phosphate = S-methyl-1-thio-D-xylulose 5-phosphate
   enzyme: S-methyl-5-thioribulose 1-phosphate isomerase (EC 5.3.3.23)
   note: This RubisCO-like Protein from Rhodospirillum rubrum catalyzes an isomerization reaction (overall a 1,3-proton transfer reaction; but likely two 1,2-proton transfer reactions) that converts 5-methylthio-D-ribulose 1-phosphate to a 3:1 mixture of 1-methylthio-xylulose 5-phosphate and 1-methylthioribulose 5-phosphate.; natural substrates
   ids: MetaCyc RXN-14006; BRENDA BR53247
Gene names in square brackets are Swiss-Prot proteins with that EC number.